L-alanine biosynthesis II

Organism: Arabidopsis thaliana
Source: AraCyc 15.0

Identifier: ALANINE-SYN2-PWY
Pathway class: L-alanine Biosynthesis
Linked pathways: L-alanine -> biotin biosynthesis from 8-amino-7-oxononanoate I
Evidence: author statement
References: PMID 12529529, 12631323, 17319845

Summary:
Not much was known about alanine metabolism in plants until fairly recently. It has been shown that alanine is produced in large amounts and becomes one of the most abundant amino acids in plant roots under hypoxic conditions, and that alanine concentration decreases after the plants were returned to normal oxygen conditions. It is hypothesized that during hypoxia, alanine production maybe an effective mechanism used by plants to conserve nitrogen and carbon atoms that otherwise would be lost by anaerobic fermentation. Upon return to normal oxygen conditions, alanine degradation releases the stored nitrogen and carbon pools. 

alanine:oxoglutarate aminotransferase (AOAT) catalyzes a reversible reaction that is involved in both biosynthesis and degradation of alanine. The Arabidopsis genome has a gene family of four AOAT genes. Two of them, AOAT1 and AOAT2 (GGAT1 and GGAT2, respectively) were shown, by in vitro assay using recombinant proteins, have four aminotransferase activities, namely glutamate:glyoxylate aminotransferase, alanine:glyoxylate aminotransferase, glutamate:pyruvate aminotransferase and AOAT. The two recombinant proteins exhibited very similar Km values towards amino acid substrates glutamate and alanine, as well as the oxoacid substrates glyoxylate, pyruvate and 2-oxoglutarate. Among the four enzyme activities, glutamate:glyoxylate aminotransferase and alanine:glyoxylate aminotransferase activities were most drastically reduced in the AOAT1 knock-out plants indicating AOAT1 is primarily involved in photorespiration. In agreement with this, the enzyme is located in peroxisomes. 

AOAT3 (AlaAT2) is predicted located in the mitochondrion. AOAT4 (AlaAT1) is located in the cytosol. Expression of these genes is induced under hypoxic conditions. Comparison of the AOAT4 knock-out mutants with wild type plants for alanine concentration changes over hypoxic stress and the subsequent recovery indicated that AOAT4 is primarily involved in alanine breakdown during recovery from low oxygen stress. Alanine biosynthesis under hypoxia does not require AOAT4 activity.

The in vivo role of AOAT2 and AOAT3 is not clear. And it is not clear which AOAT contributes to alanine biosynthesis.

Reaction steps:
1. L-glutamate + pyruvate <=> 2-oxoglutarate + L-alanine (EC 2.6.1.2; ALANINE-AMINOTRANSFERASE-RXN)
   enzyme: alanine transaminase, encoded by AOAT1 (AT1G23310.1); Km L-alanine 4760 µM, 2-oxoglutarate 310 µM; located in peroxisome; evidence: experimental, PMID 12529529, 12631323
   enzyme: alanine transaminase, encoded by AOAT4 (AT1G17290.1); located in cytosol; evidence: computational, experimental, PMID 17319845
   enzyme: alanine transaminase, encoded by AOAT2 (AT1G70580.1); Km L-alanine 3560 µM, 2-oxoglutarate 510 µM; located in peroxisome; evidence: computational, experimental, PMID 12529529
   enzyme: L-alanine:2-oxoglutarate aminotransferase, encoded by TAA1 (AT1G70560.1); evidence: experimental, PMID 18394996
   enzyme: glutamate-pyruvate aminotransferase, encoded by AT1G17300.2; evidence: computational
   enzyme: alanine transaminase, encoded by AOAT3 (AT1G72330.3); evidence: computational

Genes (6): GGT1, AlaAT1, AOAT2, TAA1, AT1G17300, ALAAT2
